Organism: Pyrobaculum calidifontis (strain DSM 21063 / JCM 11548 / VA1)

Sub-pathway: riboflavin from 2-hydroxy-3-oxobutyl phosphate and 5-amino-6-(D-ribitylamino)uracil
Step 1 of 2: 6,7-dimethyl-8-ribityllumazine synthase, gene ribH (Pcal_1757), UniProt A3MX07, EC 2.5.1.78
  (2S)-2-hydroxy-3-oxobutyl phosphate + 5-amino-6-(D-ribitylamino)uracil = 6,7-dimethyl-8-(1-D-ribityl)lumazine + phosphate + 2 H2O + H(+) [RHEA:26152]
  Evidence for the pathway: by sequence model

Pathway: riboflavin biosynthesis (cofactor biosynthesis) in Pyrobaculum calidifontis (strain DSM 21063 / JCM 11548 / VA1).
